MNXR205155: reaction in the MetaNetX namespace

Reaction: 1-Acylglycerol-3P-Ld-Pc-Pool (MNXM1563657) + ADP (MNXM40333) = 1-Acylglycerol-Ld-Pc-Pool (MNXM1563681) + ATP (MNXM3)
Not balanced or not checked.
Compounds:
- 1-Acylglycerol-3P-Ld-Pc-Pool (MNXM1563657; vmhM:HC02038), C4H8O7P*, charge 0, SMILES [*]C(=O)OC[C@@H](O)COP(=O)(O)O
- ADP (MNXM40333; chebi:456216), C10H12N5O10P2, charge -3, SMILES NC1=NC=NC2=C1N=CN2[C@@H]1O[C@H](COP(=O)([O-])OP(=O)([O-])[O-])[C@@H](O)[C@H]1O
- 1-Acylglycerol-Ld-Pc-Pool (MNXM1563681; vmhM:HC02072), C4H7O4*, charge 0, SMILES [*]C(=O)OCC(O)CO
- ATP (MNXM3; chebi:30616), C10H12N5O13P3, charge -4, SMILES NC1=NC=NC2=C1N=CN2[C@@H]1O[C@H](COP(=O)([O-])OP(=O)([O-])OP(=O)([O-])[O-])[C@@H](O)[C@H]1O

The same reaction in each source database:
- VMH HMR_0674: ATP + 1-Acylglycerol-Ld-Pc-Pool => h + ADP + 1-Acylglycerol-3P-Ld-Pc-Pool
